Reaction: germacra-1(10),4,11(13)-trien-12-ol (MNXM1831) + [Reduced NADPH---hemoprotein reductase] (MNXM728239) + O2 (MNXM735438) = germacra-1(10),4,11(13)-trien-12-al (MNXM2678) + [Oxidized NADPH---hemoprotein reductase] (MNXM729103) + 2 H2O (WATER)
Not balanced or not checked.

The same reaction in each source database:
- KEGG: Germacra-1(10),4,11(13)-trien-12-ol + [Reduced NADPH---hemoprotein reductase] + Oxygen <=> Germacra-1(10),4,11(13)-trien-12-al + [Oxidized NADPH---hemoprotein reductase] + 2 H2O

Names: germacra-1(10),4,11(13)-trien-12-ol,[reduced NADPH---hemoprotein reductase]:oxygen oxidoreductase (12-hydroxylating); germacrene A hydroxylase
EC numbers: 1.14.14.95 (germacrene A hydroxylase)
Source identifiers: KEGG R12129
MetaNetX MNXR163663
